MNXR101682: MoaD sulfuration (nadh, assumed)

Reaction: NADH + IscS with bound sulfur + MoaD Protein with bound AMP = IscS sulfur acceptor protein + MoaD Protein with thiocarboxylate + AMP + NAD(+)
Not balanced or not checked.

The same reaction in each source database:
- BiGG MOADSUx (MoaD sulfuration (nadh, assumed)): AMP C10H12N5O7P + IscS sulfur acceptor protein + MoaD Protein with thiocarboxylate + Nicotinamide adenine dinucleotide = IscS with bound sulfur + MoaD Protein with bound AMP + Nicotinamide adenine dinucleotide - reduced
